# O-methyltransferase StaMB
KEGG ortholog K20082
Symbol: staMB
EC: 2.1.1.139

## Reactions catalysed
* S-Adenosyl-L-methionine + 3'-Demethylstaurosporine <=> S-Adenosyl-L-homocysteine + Staurosporine (R05757)

## Pathways
* Staurosporine biosynthesis (map00404)
* Metabolic pathways (map01100)
* Biosynthesis of secondary metabolites (map01110)

## Modules
* Staurosporine biosynthesis, tryptophan => staurosporine (M00805)

## Functional classification
* Enzymes > 2. Transferases > 2.1  Transferring one-carbon groups > 2.1.1  Methyltransferases > 2.1.1.139  3'-demethylstaurosporine O-methyltransferase

## Cross-references
* GO: 0030793

## References
* Salas AP et al. Deciphering the late steps in the biosynthesis of the anti-tumour indolocarbazole staurosporine: sugar donor substrate flexibility of the StaG glycosyltransferase. Mol Microbiol 58:17-27 (2005) doi:10.1111/j.1365-2958.2005.04777.x
